A logical model

- Cdc25A: level 1 if GSK3 = 0 and pRB = 0 and E2F1 = 0 and CyclinE = 0 and FoxM1 = 1 and CyclinA = 0 and CyclinB = 0 and Cdh1 = 0 and CHK1 = 0 or GSK3 = 0 and pRB = 0 and E2F1 = 0 and CyclinE = 0 and FoxM1 = 1 and CyclinA = 0 and CyclinB = 1 and Cdk1 = 0 and Cdh1 = 0 and CHK1 = 0 or GSK3 = 0 and pRB = 0 and E2F1 = 0 and CyclinE = 0 and FoxM1 = 1 and CyclinA = 0 and CyclinB = 1 and Cdk1 = 1 and Cdh1 = 0 or GSK3 = 0 and pRB = 0 and E2F1 = 0 and CyclinE = 0 and FoxM1 = 1 and CyclinA = 1 and Cdh1 = 0 or GSK3 = 0 and pRB = 0 and E2F1 = 0 and CyclinE = 1 and FoxM1 = 1 and Cdh1 = 0 or GSK3 = 0 and pRB = 0 and E2F1 = 1 and CyclinE = 0 and FoxM1 = 0 and CyclinA = 0 and CyclinB = 0 and Cdh1 = 0 and CHK1 = 0 or GSK3 = 0 and pRB = 0 and E2F1 = 1 and CyclinE = 0 and FoxM1 = 0 and CyclinA = 0 and CyclinB = 1 and Cdk1 = 0 and Cdh1 = 0 and CHK1 = 0 or GSK3 = 0 and pRB = 0 and E2F1 = 1 and CyclinE = 0 and FoxM1 = 0 and CyclinA = 0 and CyclinB = 1 and Cdk1 = 1 and Cdh1 = 0 or GSK3 = 0 and pRB = 0 and E2F1 = 1 and CyclinE = 0 and FoxM1 = 0 and CyclinA = 1 and Cdh1 = 0 or GSK3 = 0 and pRB = 0 and E2F1 = 1 and CyclinE = 0 and FoxM1 = 1 and CyclinA = 0 and CyclinB = 0 and CHK1 = 0 or GSK3 = 0 and pRB = 0 and E2F1 = 1 and CyclinE = 0 and FoxM1 = 1 and CyclinA = 0 and CyclinB = 1 and Cdk1 = 0 and CHK1 = 0 or GSK3 = 0 and pRB = 0 and E2F1 = 1 and CyclinE = 0 and FoxM1 = 1 and CyclinA = 0 and CyclinB = 1 and Cdk1 = 1 or GSK3 = 0 and pRB = 0 and E2F1 = 1 and CyclinE = 0 and FoxM1 = 1 and CyclinA = 1 or GSK3 = 0 and pRB = 0 and E2F1 = 1 and CyclinE = 1 and FoxM1 = 0 and Cdh1 = 0 or GSK3 = 0 and pRB = 0 and E2F1 = 1 and CyclinE = 1 and FoxM1 = 1 or GSK3 = 0 and pRB = 1 and CyclinE = 0 and FoxM1 = 1 and CyclinA = 0 and CyclinB = 0 and Cdh1 = 0 and CHK1 = 0 or GSK3 = 0 and pRB = 1 and CyclinE = 0 and FoxM1 = 1 and CyclinA = 0 and CyclinB = 1 and Cdk1 = 0 and Cdh1 = 0 and CHK1 = 0 or GSK3 = 0 and pRB = 1 and CyclinE = 0 and FoxM1 = 1 and CyclinA = 0 and CyclinB = 1 and Cdk1 = 1 and Cdh1 = 0 or GSK3 = 0 and pRB = 1 and CyclinE = 0 and FoxM1 = 1 and CyclinA = 1 and Cdh1 = 0 or GSK3 = 0 and pRB = 1 and CyclinE = 1 and FoxM1 = 1 and Cdh1 = 0 or GSK3 = 1 and pRB = 0 and E2F1 = 0 and CyclinE = 0 and FoxM1 = 1 and CyclinA = 0 and CyclinB = 1 and Cdk1 = 1 and Cdh1 = 0 or GSK3 = 1 and pRB = 0 and E2F1 = 0 and CyclinE = 0 and FoxM1 = 1 and CyclinA = 1 and Cdh1 = 0 or GSK3 = 1 and pRB = 0 and E2F1 = 0 and CyclinE = 1 and FoxM1 = 1 and Cdh1 = 0 or GSK3 = 1 and pRB = 0 and E2F1 = 1 and CyclinE = 0 and FoxM1 = 0 and CyclinA = 0 and CyclinB = 1 and Cdk1 = 1 and Cdh1 = 0 or GSK3 = 1 and pRB = 0 and E2F1 = 1 and CyclinE = 0 and FoxM1 = 0 and CyclinA = 1 and Cdh1 = 0 or GSK3 = 1 and pRB = 0 and E2F1 = 1 and CyclinE = 0 and FoxM1 = 1 and CyclinA = 0 and CyclinB = 1 and Cdk1 = 1 or GSK3 = 1 and pRB = 0 and E2F1 = 1 and CyclinE = 0 and FoxM1 = 1 and CyclinA = 1 or GSK3 = 1 and pRB = 0 and E2F1 = 1 and CyclinE = 1 and FoxM1 = 0 and Cdh1 = 0 or GSK3 = 1 and pRB = 0 and E2F1 = 1 and CyclinE = 1 and FoxM1 = 1 or GSK3 = 1 and pRB = 1 and CyclinE = 0 and FoxM1 = 1 and CyclinA = 0 and CyclinB = 1 and Cdk1 = 1 and Cdh1 = 0 or GSK3 = 1 and pRB = 1 and CyclinE = 0 and FoxM1 = 1 and CyclinA = 1 and Cdh1 = 0 or GSK3 = 1 and pRB = 1 and CyclinE = 1 and FoxM1 = 1 and Cdh1 = 0; otherwise 0
   inputs: GSK3 (inhibits), pRB (inhibits), E2F1 (activates), CyclinE (activates), FoxM1 (activates), CyclinA (activates), CyclinB (activates), Cdk1 (activates), Cdh1 (inhibits), CHK1 (inhibits)
- Wee1: level 1 if Plk1 = 0 and CyclinB = 0 and Replication = 0 and CHK1 = 1 and Casp3 = 0 or Plk1 = 0 and CyclinB = 0 and Replication = 1 and Casp3 = 0 or Plk1 = 0 and CyclinB = 1 and Cdk1 = 0 and Replication = 0 and CHK1 = 1 and Casp3 = 0 or Plk1 = 0 and CyclinB = 1 and Cdk1 = 0 and Replication = 1 and Casp3 = 0 or Plk1 = 1 and CyclinA = 0 and CyclinB = 0 and Replication = 0 and CHK1 = 1 and Casp3 = 0 or Plk1 = 1 and CyclinA = 0 and CyclinB = 0 and Replication = 1 and Casp3 = 0 or Plk1 = 1 and CyclinA = 0 and CyclinB = 1 and Cdk1 = 0 and Replication = 0 and CHK1 = 1 and Casp3 = 0 or Plk1 = 1 and CyclinA = 0 and CyclinB = 1 and Cdk1 = 0 and Replication = 1 and Casp3 = 0 or Plk1 = 1 and CyclinA = 1 and CyclinB = 0 and Cdk1 = 0 and Replication = 0 and CHK1 = 1 and Casp3 = 0 or Plk1 = 1 and CyclinA = 1 and CyclinB = 0 and Cdk1 = 0 and Replication = 1 and Casp3 = 0 or Plk1 = 1 and CyclinA = 1 and CyclinB = 0 and Cdk1 = 1 and CHK1 = 1 and Casp3 = 0 or Plk1 = 1 and CyclinA = 1 and CyclinB = 1 and Cdk1 = 0 and Replication = 0 and CHK1 = 1 and Casp3 = 0 or Plk1 = 1 and CyclinA = 1 and CyclinB = 1 and Cdk1 = 0 and Replication = 1 and Casp3 = 0; otherwise 0
   inputs: Plk1 (inhibits), CyclinA (inhibits), CyclinB (inhibits), Cdk1 (inhibits), Replication (activates), CHK1 (activates), Casp3 (inhibits)
- Cdc25B: level 1 if FoxM1 = 1 and f4N_DNA = 1; otherwise 0
   inputs: FoxM1 (activates), f4N_DNA (activates)
- Plk1: level 1 if FoxM1 = 0 and Cdc25A = 0 and CyclinB = 1 and Cdk1 = 1 and Cdh1 = 0 and Plk1_H = 1 or FoxM1 = 0 and Cdc25A = 1 and Wee1 = 0 and CyclinA = 0 and CyclinB = 1 and Cdk1 = 1 and Cdh1 = 0 and Plk1_H = 1 or FoxM1 = 0 and Cdc25A = 1 and Wee1 = 0 and CyclinA = 1 and Cdh1 = 0 and Plk1_H = 1 or FoxM1 = 0 and Cdc25A = 1 and Wee1 = 1 and CyclinB = 1 and Cdk1 = 1 and Cdh1 = 0 and Plk1_H = 1 or FoxM1 = 1 and Cdc25A = 0 and CyclinB = 1 and Cdk1 = 1 and Cdh1 = 0 or FoxM1 = 1 and Cdc25A = 1 and Wee1 = 0 and CyclinA = 0 and CyclinB = 1 and Cdk1 = 1 and Cdh1 = 0 or FoxM1 = 1 and Cdc25A = 1 and Wee1 = 0 and CyclinA = 1 and Cdh1 = 0 or FoxM1 = 1 and Cdc25A = 1 and Wee1 = 1 and CyclinB = 1 and Cdk1 = 1 and Cdh1 = 0; otherwise 0
   inputs: FoxM1 (activates), Cdc25A (activates), Wee1 (inhibits), CyclinA (activates), CyclinB (activates), Cdk1 (activates), Cdh1 (inhibits), Plk1_H (activates)
- CyclinA: level 1 if CyclinA_mRNA = 1 and Emi1 = 0 and Cdc25A = 0 and CyclinA = 1 and UbcH10 = 0 and pAPC = 0 and Cdh1 = 0 or CyclinA_mRNA = 1 and Emi1 = 0 and Cdc25A = 1 and pAPC = 0 and Cdh1 = 0 or CyclinA_mRNA = 1 and Emi1 = 1 and Cdc25A = 0 and CyclinA = 1 and UbcH10 = 0 and pAPC = 0 or CyclinA_mRNA = 1 and Emi1 = 1 and Cdc25A = 0 and CyclinA = 1 and UbcH10 = 1 and pAPC = 0 and Cdh1 = 0 or CyclinA_mRNA = 1 and Emi1 = 1 and Cdc25A = 1 and pAPC = 0; otherwise 0
   inputs: CyclinA_mRNA (activates), Emi1 (activates), Cdc25A (activates), CyclinA (activates), UbcH10 (inhibits), pAPC (inhibits), Cdh1 (inhibits)
- Cdc25C: level 1 if Cdc25B = 0 and Plk1 = 1 and CyclinB = 1 and Cdk1 = 1 and f4N_DNA = 1 or Cdc25B = 1 and Plk1 = 1 and CyclinB = 0 and CHK1 = 0 and f4N_DNA = 1 or Cdc25B = 1 and Plk1 = 1 and CyclinB = 1 and Cdk1 = 0 and CHK1 = 0 and f4N_DNA = 1 or Cdc25B = 1 and Plk1 = 1 and CyclinB = 1 and Cdk1 = 1 and f4N_DNA = 1; otherwise 0
   inputs: Cdc25B (activates), Plk1 (activates), CyclinB (activates), Cdk1 (activates), CHK1 (inhibits), f4N_DNA (activates)
- CyclinB: level 1 if FoxO3 = 0 and FoxM1 = 1 and pAPC = 0 and Cdh1 = 0 or FoxO3 = 0 and FoxM1 = 1 and pAPC = 1 and Cdc20 = 0 and Cdh1 = 0 or FoxO3 = 1 and FoxM1 = 0 and CyclinB = 1 and pAPC = 0 and Cdh1 = 0 or FoxO3 = 1 and FoxM1 = 0 and CyclinB = 1 and pAPC = 1 and Cdc20 = 0 and Cdh1 = 0 or FoxO3 = 1 and FoxM1 = 1 and pAPC = 0 and Cdh1 = 0 or FoxO3 = 1 and FoxM1 = 1 and pAPC = 1 and Cdc20 = 0 and Cdh1 = 0; otherwise 0
   inputs: FoxO3 (activates), FoxM1 (activates), CyclinB (activates), pAPC (inhibits), Cdc20 (inhibits), Cdh1 (inhibits)
- UbcH10: level 1 if CyclinA = 0 and CyclinB = 0 and UbcH10 = 0 and Cdh1 = 0 or CyclinA = 0 and CyclinB = 0 and UbcH10 = 1 and Cdc20 = 0 and Cdh1 = 0 or CyclinA = 0 and CyclinB = 0 and UbcH10 = 1 and Cdc20 = 1 or CyclinA = 0 and CyclinB = 1 and UbcH10 = 0 and Cdh1 = 0 or CyclinA = 0 and CyclinB = 1 and UbcH10 = 1 or CyclinA = 1 and UbcH10 = 0 and Cdh1 = 0 or CyclinA = 1 and UbcH10 = 1; otherwise 0
   inputs: CyclinA (activates), CyclinB (activates), UbcH10 (activates), Cdc20 (activates), Cdh1 (inhibits)
- Cdk1: level 1 if Wee1 = 0 and Cdc25C = 1 and CyclinB = 1 and Cdk1 = 0 and CHK1 = 0 or Wee1 = 0 and Cdc25C = 1 and CyclinB = 1 and Cdk1 = 1 or Wee1 = 1 and Cdc25C = 1 and CyclinB = 1 and CHK1 = 0; otherwise 0
   inputs: Wee1 (inhibits), Cdc25C (activates), CyclinB (activates), Cdk1 (activates), CHK1 (inhibits)
- pAPC: level 1 if Plk1 = 0 and CyclinB = 0 and pAPC = 1 and Cdc20 = 1 or Plk1 = 0 and CyclinB = 1 and Cdk1 = 0 and pAPC = 1 and Cdc20 = 1 or Plk1 = 0 and CyclinB = 1 and Cdk1 = 1 and pAPC = 1 or Plk1 = 1 and CyclinB = 0 and pAPC = 1 and Cdc20 = 1 or Plk1 = 1 and CyclinB = 1 and Cdk1 = 0 and pAPC = 1 and Cdc20 = 1 or Plk1 = 1 and CyclinB = 1 and Cdk1 = 1; otherwise 0
   inputs: Plk1 (activates), CyclinB (activates), Cdk1 (activates), pAPC (activates), Cdc20 (activates)
- Cdc20: level 1 if Emi1 = 0 and CyclinA = 0 and CyclinB = 0 and pAPC = 1 and Cdh1 = 0 or Emi1 = 0 and CyclinA = 0 and CyclinB = 1 and Cdk1 = 0 and pAPC = 1 and Cdh1 = 0 or Emi1 = 0 and CyclinA = 0 and CyclinB = 1 and Cdk1 = 1 and pAPC = 1 and Cdh1 = 0 and Mad2 = 0 or Emi1 = 0 and CyclinA = 1 and pAPC = 1 and Cdh1 = 0 and Mad2 = 0; otherwise 0
   inputs: Emi1 (inhibits), CyclinA (inhibits), CyclinB (inhibits), Cdk1 (inhibits), pAPC (activates), Cdh1 (inhibits), Mad2 (inhibits)
- Cdh1: level 1 if Emi1 = 0 and Cdc25A = 0 and CyclinB = 0 or Emi1 = 0 and Cdc25A = 0 and CyclinB = 1 and Cdk1 = 0 or Emi1 = 0 and Cdc25A = 1 and CyclinA = 0 and CyclinB = 0 or Emi1 = 0 and Cdc25A = 1 and CyclinA = 0 and CyclinB = 1 and Cdk1 = 0 or Emi1 = 1 and CyclinA = 0 and CyclinB = 0 or Emi1 = 1 and CyclinA = 0 and CyclinB = 1 and Cdk1 = 0; otherwise 0
   inputs: Emi1 (inhibits), Cdc25A (inhibits), CyclinA (inhibits), CyclinB (inhibits), Cdk1 (inhibits)
- Replication: level 1 if E2F1 = 0 and Pre_RC = 1 and Cdc25A = 1 and CyclinA = 1 and Replication = 1 and f4N_DNA = 0 and CAD = 0 or E2F1 = 1 and CyclinE = 0 and Pre_RC = 1 and Cdc25A = 1 and CyclinA = 1 and Replication = 1 and CAD = 0 or E2F1 = 1 and CyclinE = 1 and Pre_RC = 1 and Cdc25A = 1 and CAD = 0; otherwise 0
   inputs: E2F1 (activates), CyclinE (activates), Pre_RC (activates), Cdc25A (activates), CyclinA (activates), Replication (activates), f4N_DNA (inhibits), CAD (inhibits)
- ATR: level 1 if Replication = 1; otherwise 0
   inputs: Replication (activates)
- CHK1: level 1 if ATR = 1; otherwise 0
   inputs: ATR (activates)
- f4N_DNA: level 1 if Pre_RC = 0 and Replication = 0 and f4N_DNA = 1 and Cytokinesis = 0 and CAD = 0 or Pre_RC = 0 and Replication = 1 and f4N_DNA = 1 and CAD = 0 or Pre_RC = 1 and CyclinA = 0 and Replication = 0 and f4N_DNA = 1 and Cytokinesis = 0 and CAD = 0 or Pre_RC = 1 and CyclinA = 0 and Replication = 1 and f4N_DNA = 1 and CAD = 0 or Pre_RC = 1 and CyclinA = 1 and Replication = 0 and f4N_DNA = 1 and Cytokinesis = 0 and CAD = 0 or Pre_RC = 1 and CyclinA = 1 and Replication = 1 and CAD = 0; otherwise 0
   inputs: Pre_RC (activates), CyclinA (activates), Replication (activates), f4N_DNA (activates), Cytokinesis (inhibits), CAD (inhibits)
- Mad2: level 1 if U_Kinetochores = 1 and A_Kinetochores = 0; otherwise 0
   inputs: U_Kinetochores (activates), A_Kinetochores (inhibits)
- U_Kinetochores: level 1 if CyclinB = 0 and Cdh1 = 0 and f4N_DNA = 1 and U_Kinetochores = 1 and A_Kinetochores = 0 or CyclinB = 1 and Cdk1 = 0 and Cdh1 = 0 and f4N_DNA = 1 and U_Kinetochores = 1 and A_Kinetochores = 0 or CyclinB = 1 and Cdk1 = 1 and Cdh1 = 0 and f4N_DNA = 1 and A_Kinetochores = 0; otherwise 0
   inputs: CyclinB (activates), Cdk1 (activates), Cdh1 (inhibits), f4N_DNA (activates), U_Kinetochores (activates), A_Kinetochores (inhibits)
- A_Kinetochores: level 1 if Src = 0 and pAPC = 0 and Cdh1 = 0 and f4N_DNA = 1 and A_Kinetochores = 1 or Src = 0 and pAPC = 1 and Cdc20 = 0 and Cdh1 = 0 and f4N_DNA = 1 and A_Kinetochores = 1 or Src = 1 and Plk1 = 0 and pAPC = 0 and Cdh1 = 0 and f4N_DNA = 1 and A_Kinetochores = 1 or Src = 1 and Plk1 = 0 and pAPC = 1 and Cdc20 = 0 and Cdh1 = 0 and f4N_DNA = 1 and A_Kinetochores = 1 or Src = 1 and Plk1 = 1 and CyclinB = 0 and pAPC = 0 and Cdh1 = 0 and f4N_DNA = 1 and A_Kinetochores = 1 or Src = 1 and Plk1 = 1 and CyclinB = 0 and pAPC = 1 and Cdc20 = 0 and Cdh1 = 0 and f4N_DNA = 1 and A_Kinetochores = 1 or Src = 1 and Plk1 = 1 and CyclinB = 1 and Cdk1 = 0 and pAPC = 0 and Cdh1 = 0 and f4N_DNA = 1 and A_Kinetochores = 1 or Src = 1 and Plk1 = 1 and CyclinB = 1 and Cdk1 = 0 and pAPC = 1 and Cdc20 = 0 and Cdh1 = 0 and f4N_DNA = 1 and A_Kinetochores = 1 or Src = 1 and Plk1 = 1 and CyclinB = 1 and Cdk1 = 1 and pAPC = 0 and Cdh1 = 0 and f4N_DNA = 1 and U_Kinetochores = 0 and A_Kinetochores = 1 or Src = 1 and Plk1 = 1 and CyclinB = 1 and Cdk1 = 1 and pAPC = 0 and Cdh1 = 0 and f4N_DNA = 1 and U_Kinetochores = 1 or Src = 1 and Plk1 = 1 and CyclinB = 1 and Cdk1 = 1 and pAPC = 1 and Cdc20 = 0 and Cdh1 = 0 and f4N_DNA = 1 and U_Kinetochores = 0 and A_Kinetochores = 1 or Src = 1 and Plk1 = 1 and CyclinB = 1 and Cdk1 = 1 and pAPC = 1 and Cdc20 = 0 and Cdh1 = 0 and f4N_DNA = 1 and U_Kinetochores = 1; otherwise 0
   inputs: Src (activates), Plk1 (activates), CyclinB (activates), Cdk1 (activates), pAPC (inhibits), Cdc20 (inhibits), Cdh1 (inhibits), f4N_DNA (activates), U_Kinetochores (activates), A_Kinetochores (activates)
- Plk1_H: level 1 if FoxO3 = 0 and FoxO1 = 0 and FoxM1 = 1 and Plk1 = 1 and Plk1_H = 1 or FoxO3 = 0 and FoxO1 = 1 and FoxM1 = 1 and Plk1 = 1 or FoxO3 = 1 and FoxM1 = 1 and Plk1 = 1; otherwise 0
   inputs: FoxO3 (activates), FoxO1 (activates), FoxM1 (activates), Plk1 (activates), Plk1_H (activates)
- Ect2: level 1 if Cdh1 = 1 and f4N_DNA = 1 and U_Kinetochores = 0 and A_Kinetochores = 0 and Plk1_H = 1; otherwise 0
   inputs: Cdh1 (activates), f4N_DNA (activates), U_Kinetochores (inhibits), A_Kinetochores (inhibits), Plk1_H (activates)
- Cytokinesis: level 1 if FAK = 1 and Src = 1 and Ect2 = 1; otherwise 0
   inputs: FAK (activates), Src (activates), Ect2 (activates)
- Trail: level 1 if Trail = 1; otherwise 0
   inputs: Trail (activates)
- DR4_5: level 1 if Trail = 1; otherwise 0
   inputs: Trail (activates)
- Casp8: level 1 if DR4_5 = 0 and Casp3 = 1 or DR4_5 = 1; otherwise 0
   inputs: DR4_5 (activates), Casp3 (activates)
- Casp2: level 1 if CyclinB = 0 and Mad2 = 0 and Casp3 = 1 or CyclinB = 0 and Mad2 = 1 and U_Kinetochores = 0 and Casp3 = 1 or CyclinB = 0 and Mad2 = 1 and U_Kinetochores = 1 or CyclinB = 1 and Cdk1 = 0 and Mad2 = 0 and Casp3 = 1 or CyclinB = 1 and Cdk1 = 0 and Mad2 = 1 and U_Kinetochores = 0 and Casp3 = 1 or CyclinB = 1 and Cdk1 = 0 and Mad2 = 1 and U_Kinetochores = 1 or CyclinB = 1 and Cdk1 = 1 and Casp3 = 1; otherwise 0
   inputs: CyclinB (inhibits), Cdk1 (inhibits), Mad2 (activates), U_Kinetochores (activates), Casp3 (activates)
- MCL_1: level 1 if ERK = 0 and AKT_B = 0 and GSK3 = 0 and CyclinB = 0 and Casp2 = 0 and Casp3 = 0 or ERK = 0 and AKT_B = 0 and GSK3 = 0 and CyclinB = 1 and Cdk1 = 0 and Casp2 = 0 and Casp3 = 0 or ERK = 0 and AKT_B = 0 and GSK3 = 0 and CyclinB = 1 and Cdk1 = 1 and U_Kinetochores = 0 and Casp2 = 0 and Casp3 = 0 or ERK = 0 and AKT_B = 1 and GSK3 = 0 and CyclinB = 0 and Casp2 = 0 and Casp3 = 0 or ERK = 0 and AKT_B = 1 and GSK3 = 0 and CyclinB = 1 and Cdk1 = 0 and Casp2 = 0 and Casp3 = 0 or ERK = 0 and AKT_B = 1 and GSK3 = 0 and CyclinB = 1 and Cdk1 = 1 and U_Kinetochores = 0 and Casp2 = 0 and Casp3 = 0 or ERK = 0 and AKT_B = 1 and GSK3 = 1 and E2F1 = 0 and CyclinB = 0 and Casp2 = 0 and Casp3 = 0 or ERK = 0 and AKT_B = 1 and GSK3 = 1 and E2F1 = 0 and CyclinB = 1 and Cdk1 = 0 and Casp2 = 0 and Casp3 = 0 or ERK = 0 and AKT_B = 1 and GSK3 = 1 and E2F1 = 0 and CyclinB = 1 and Cdk1 = 1 and U_Kinetochores = 0 and Casp2 = 0 and Casp3 = 0 or ERK = 1 and AKT_B = 0 and GSK3 = 0 and CyclinB = 0 and Casp2 = 0 and Casp3 = 0 or ERK = 1 and AKT_B = 0 and GSK3 = 0 and CyclinB = 1 and Cdk1 = 0 and Casp2 = 0 and Casp3 = 0 or ERK = 1 and AKT_B = 0 and GSK3 = 0 and CyclinB = 1 and Cdk1 = 1 and U_Kinetochores = 0 and Casp2 = 0 and Casp3 = 0 or ERK = 1 and AKT_B = 1 and CyclinB = 0 and Casp2 = 0 and Casp3 = 0 or ERK = 1 and AKT_B = 1 and CyclinB = 1 and Cdk1 = 0 and Casp2 = 0 and Casp3 = 0 or ERK = 1 and AKT_B = 1 and CyclinB = 1 and Cdk1 = 1 and U_Kinetochores = 0 and Casp2 = 0 and Casp3 = 0; otherwise 0
   inputs: ERK (activates), AKT_B (activates), GSK3 (inhibits), E2F1 (inhibits), CyclinB (inhibits), Cdk1 (inhibits), U_Kinetochores (inhibits), Casp2 (inhibits), Casp3 (inhibits)
- BCLXL: level 1 if SMAD2_3_4 = 0 and Plk1 = 0 and CyclinB = 0 and U_Kinetochores = 0 and BCL2 = 1 and BAD = 0 and Casp3 = 0 or SMAD2_3_4 = 0 and Plk1 = 0 and CyclinB = 0 and U_Kinetochores = 1 and MCL_1 = 1 and BCL2 = 1 and BAD = 0 and Casp3 = 0 or SMAD2_3_4 = 0 and Plk1 = 0 and CyclinB = 1 and Cdk1 = 0 and U_Kinetochores = 0 and BCL2 = 1 and BAD = 0 and Casp3 = 0 or SMAD2_3_4 = 0 and Plk1 = 0 and CyclinB = 1 and Cdk1 = 0 and U_Kinetochores = 1 and MCL_1 = 1 and BCL2 = 1 and BAD = 0 and Casp3 = 0 or SMAD2_3_4 = 0 and Plk1 = 0 and CyclinB = 1 and Cdk1 = 1 and U_Kinetochores = 0 and BCL2 = 1 and BAD = 0 and Casp3 = 0 or SMAD2_3_4 = 0 and Plk1 = 1 and CyclinB = 0 and BCL2 = 1 and BAD = 0 and Casp3 = 0 or SMAD2_3_4 = 0 and Plk1 = 1 and CyclinB = 1 and Cdk1 = 0 and BCL2 = 1 and BAD = 0 and Casp3 = 0 or SMAD2_3_4 = 0 and Plk1 = 1 and CyclinB = 1 and Cdk1 = 1 and U_Kinetochores = 0 and BCL2 = 1 and BAD = 0 and Casp3 = 0 or SMAD2_3_4 = 0 and Plk1 = 1 and CyclinB = 1 and Cdk1 = 1 and U_Kinetochores = 1 and MCL_1 = 1 and BCL2 = 1 and BAD = 0 and Casp3 = 0; otherwise 0
   inputs: SMAD2_3_4 (inhibits), Plk1 (activates), CyclinB (inhibits), Cdk1 (inhibits), U_Kinetochores (inhibits), MCL_1 (activates), BCL2 (activates), BAD (inhibits), Casp3 (inhibits)
- BCL2: level 1 if Plk1 = 0 and U_Kinetochores = 0 and BAD = 0 and BIK = 0 and BIM = 0 and Casp3 = 0 or Plk1 = 0 and U_Kinetochores = 1 and MCL_1 = 1 and BCLXL = 1 and BAD = 0 and BIK = 0 and BIM = 0 and Casp3 = 0 or Plk1 = 1 and CyclinB = 0 and BAD = 0 and BIK = 0 and BIM = 0 and Casp3 = 0 or Plk1 = 1 and CyclinB = 1 and Cdk1 = 0 and BAD = 0 and BIK = 0 and BIM = 0 and Casp3 = 0 or Plk1 = 1 and CyclinB = 1 and Cdk1 = 1 and U_Kinetochores = 0 and BAD = 0 and BIK = 0 and BIM = 0 and Casp3 = 0 or Plk1 = 1 and CyclinB = 1 and Cdk1 = 1 and U_Kinetochores = 1 and MCL_1 = 0 and BCLXL = 1 and BAD = 0 and BIK = 0 and BIM = 0 and Casp3 = 0 or Plk1 = 1 and CyclinB = 1 and Cdk1 = 1 and U_Kinetochores = 1 and MCL_1 = 1 and BAD = 0 and BIK = 0 and BIM = 0 and Casp3 = 0; otherwise 0
   inputs: Plk1 (activates), CyclinB (inhibits), Cdk1 (inhibits), U_Kinetochores (inhibits), MCL_1 (activates), BCLXL (activates), BAD (inhibits), BIK (inhibits), BIM (inhibits), Casp3 (inhibits)
- BAD: level 1 if ERK = 0 and AKT_B = 0 and AKT_H = 0 and S6K = 0 or ERK = 0 and AKT_B = 0 and AKT_H = 0 and S6K = 1 and Casp8 = 0 and Casp3 = 1 or ERK = 0 and AKT_B = 0 and AKT_H = 0 and S6K = 1 and Casp8 = 1 or ERK = 0 and AKT_B = 0 and AKT_H = 1 and Casp8 = 0 and Casp3 = 1 or ERK = 0 and AKT_B = 0 and AKT_H = 1 and Casp8 = 1 or ERK = 0 and AKT_B = 1 and AKT_H = 0 and Casp8 = 0 and Casp3 = 1 or ERK = 0 and AKT_B = 1 and AKT_H = 0 and Casp8 = 1 or ERK = 0 and AKT_B = 1 and AKT_H = 1 and Casp3 = 1 or ERK = 1 and AKT_B = 0 and AKT_H = 0 and Casp8 = 0 and Casp3 = 1 or ERK = 1 and AKT_B = 0 and AKT_H = 0 and Casp8 = 1 or ERK = 1 and AKT_B = 0 and AKT_H = 1 and Casp3 = 1 or ERK = 1 and AKT_B = 1 and AKT_H = 0 and S6K = 0 and Casp8 = 0 and Casp3 = 1 or ERK = 1 and AKT_B = 1 and AKT_H = 0 and S6K = 0 and Casp8 = 1 or ERK = 1 and AKT_B = 1 and AKT_H = 0 and S6K = 1 and Casp3 = 1 or ERK = 1 and AKT_B = 1 and AKT_H = 1 and Casp3 = 1; otherwise 0
   inputs: ERK (inhibits), AKT_B (inhibits), AKT_H (inhibits), S6K (inhibits), Casp8 (activates), Casp3 (activates)
- BIK: level 1 if AKT_H = 0 and MCL_1 = 0 and BCLXL = 0 and BCL2 = 0 or AKT_H = 1 and SMAD2_3_4 = 1 and MCL_1 = 0 and BCLXL = 0 and BCL2 = 0; otherwise 0
   inputs: AKT_H (inhibits), SMAD2_3_4 (activates), MCL_1 (inhibits), BCLXL (inhibits), BCL2 (inhibits)
- BIM: level 1 if ERK = 0 and FoxO3 = 1 and GSK3 = 0 and NfkB = 0 and Runx1 = 1 and MCL_1 = 0 or ERK = 0 and FoxO3 = 1 and GSK3 = 0 and NfkB = 0 and Runx1 = 1 and MCL_1 = 1 and BCLXL = 0 or ERK = 0 and FoxO3 = 1 and GSK3 = 0 and NfkB = 0 and Runx1 = 1 and MCL_1 = 1 and BCLXL = 1 and BCL2 = 0 or ERK = 0 and FoxO3 = 1 and GSK3 = 1 and NfkB = 0 and Runx1 = 0 and ZEB1 = 0 and MCL_1 = 0 and BCLXL = 0 and BCL2 = 0 or ERK = 0 and FoxO3 = 1 and GSK3 = 1 and NfkB = 0 and Runx1 = 1 and MCL_1 = 0 or ERK = 0 and FoxO3 = 1 and GSK3 = 1 and NfkB = 0 and Runx1 = 1 and MCL_1 = 1 and BCLXL = 0 or ERK = 0 and FoxO3 = 1 and GSK3 = 1 and NfkB = 0 and Runx1 = 1 and MCL_1 = 1 and BCLXL = 1 and BCL2 = 0 or ERK = 0 and FoxO3 = 1 and GSK3 = 1 and NfkB = 1 and ZEB1 = 0 and MCL_1 = 0 and BCLXL = 0 and BCL2 = 0; otherwise 0
   inputs: ERK (inhibits), FoxO3 (activates), GSK3 (activates), NfkB (inhibits), Runx1 (activates), ZEB1 (inhibits), MCL_1 (inhibits), BCLXL (inhibits), BCL2 (inhibits)
- BID: level 1 if Casp8 = 0 and Casp2 = 1 and MCL_1 = 0 and BCLXL = 0 and BCL2 = 0 or Casp8 = 1; otherwise 0
   inputs: Casp8 (activates), Casp2 (activates), MCL_1 (inhibits), BCLXL (inhibits), BCL2 (inhibits)
- BAK: level 1 if MCL_1 = 0 and BCLXL = 0 and BIK = 0 and BIM = 0 and BID = 1 or MCL_1 = 0 and BCLXL = 0 and BIK = 0 and BIM = 1 or MCL_1 = 0 and BCLXL = 0 and BIK = 1 or MCL_1 = 0 and BCLXL = 1 and BID = 1 or MCL_1 = 1 and BCLXL = 0 and BID = 1 or MCL_1 = 1 and BCLXL = 1 and BCL2 = 0 and BID = 1 or MCL_1 = 1 and BCLXL = 1 and BCL2 = 1 and BIK = 0 and BIM = 1 and BID = 1 or MCL_1 = 1 and BCLXL = 1 and BCL2 = 1 and BIK = 1 and BID = 1; otherwise 0
   inputs: MCL_1 (inhibits), BCLXL (inhibits), BCL2 (inhibits), BIK (activates), BIM (activates), BID (activates)
- BAX: level 1 if MCL_1 = 0 and BCLXL = 0 and BCL2 = 0 and BIK = 0 and BIM = 0 and BID = 1 or MCL_1 = 0 and BCLXL = 0 and BCL2 = 0 and BIK = 0 and BIM = 1 or MCL_1 = 0 and BCLXL = 0 and BCL2 = 0 and BIK = 1 or MCL_1 = 0 and BCLXL = 0 and BCL2 = 1 and BIM = 1 or MCL_1 = 0 and BCLXL = 1 and BIM = 1 or MCL_1 = 1 and BCLXL = 0 and BCL2 = 0 and BIK = 0 and BIM = 0 and BID = 1 or MCL_1 = 1 and BCLXL = 0 and BCL2 = 0 and BIK = 0 and BIM = 1 or MCL_1 = 1 and BCLXL = 0 and BCL2 = 0 and BIK = 1 or MCL_1 = 1 and BCLXL = 0 and BCL2 = 1 and BIM = 1 or MCL_1 = 1 and BCLXL = 1 and BCL2 = 0 and BIM = 1 or MCL_1 = 1 and BCLXL = 1 and BCL2 = 1 and BIK = 0 and BIM = 1 and BID = 1 or MCL_1 = 1 and BCLXL = 1 and BCL2 = 1 and BIK = 1 and BIM = 1; otherwise 0
   inputs: MCL_1 (inhibits), BCLXL (inhibits), BCL2 (inhibits), BIK (activates), BIM (activates), BID (activates)
- Cyto_C: level 1 if BAK = 0 and BAX = 1 or BAK = 1; otherwise 0
   inputs: BAK (activates), BAX (activates)
- SMAC: level 1 if BAK = 0 and BAX = 1 or BAK = 1; otherwise 0
   inputs: BAK (activates), BAX (activates)
- IAPs: level 1 if AKT_B = 0 and AKT_H = 0 and SMAC = 0 or AKT_B = 0 and AKT_H = 1 or AKT_B = 1 and AKT_H = 0 and Hypoxia = 0 and SMAC = 0 or AKT_B = 1 and AKT_H = 0 and Hypoxia = 1 or AKT_B = 1 and AKT_H = 1; otherwise 0
   inputs: AKT_B (activates), AKT_H (activates), Hypoxia (activates), SMAC (inhibits)
- Casp9: level 1 if Cyto_C = 0 and Casp3 = 1 or Cyto_C = 1 and IAPs = 0 or Cyto_C = 1 and IAPs = 1 and Casp3 = 1; otherwise 0
   inputs: Cyto_C (activates), IAPs (inhibits), Casp3 (activates)
- Casp3: level 1 if Casp8 = 0 and IAPs = 0 and Casp9 = 0 and Casp3 = 1 or Casp8 = 0 and IAPs = 0 and Casp9 = 1 or Casp8 = 0 and IAPs = 1 and Casp9 = 1 and Casp3 = 1 or Casp8 = 1 and IAPs = 0 or Casp8 = 1 and IAPs = 1 and Casp9 = 0 and Casp3 = 1 or Casp8 = 1 and IAPs = 1 and Casp9 = 1; otherwise 0
   inputs: Casp8 (activates), IAPs (inhibits), Casp9 (activates), Casp3 (activates)
- CAD: level 1 if Casp9 = 1 and Casp3 = 1; otherwise 0
   inputs: Casp9 (activates), Casp3 (activates)

This is model_id (BioModels MODEL2506050001). (part 4 of 4)